AIFM3: pathway-derived functional interactions
Reactome functional interaction network. Organism: Homo sapiens.

AIFM3 is acted on by [expression control] EP300, JUN.